Src Kinase Activity by Selective Substrate Recognition with Pseudopeptidic Cages
Modulation of Src Kinase Activity by Selective Substrate Recognition with Pseudopeptidic Cages. Lucía Tapia, et al. Chemistry. 2021 Jul 2;27(37):9542-9549. PMC8362067, S1

General pathway for the synthesis of the pseudopeptides cages: i) HBTU, DIPEA in DMF; ii) piperidine in DMF (Asp and Glu) or TFA/TES in CH2Cl2 (His); iii) benzene‐1,3,5‐tricarbaldehyde in MeOH (12 h at RT) and then NaBH4; iv) TFA/TES in CH2Cl2 (Asp) or H3PO4/TES in CH2Cl2 (Glu) or TFA/TFMSA/p‐cresol (His).
